Ortholog: competence protein ComFC
KEGG ortholog K02242
Symbol: comFC

## Functional classification
  KEGG Orthology (KO) > Brite Hierarchies > Protein families: signaling and cellular processes > Secretion system
  Secretion system > Type II secretion system > Competence-related DNA transformation transporter (DNA-T) core components

## Genes in model organisms
  Bacillus subtilis subsp. subtilis 168: comFC

## Cross-references
  COG: COG1040
